MNXR194633: reaction in the MetaNetX namespace

Reaction: a 2'-deoxycytidine in double-stranded DNA + H2O = a 2'-deoxyuridine in double-stranded DNA + NH4(+)
Not balanced or not checked.
Compounds:
- a 2'-deoxycytidine in double-stranded DNA (MNXM1135052; rheaG:17070)
- H2O (WATER; mnx:WATER), H2O, charge 0, SMILES [H]O[H]
- a 2'-deoxyuridine in double-stranded DNA (MNXM1135053; rheaG:17071)
- NH4(+) (MNXM729302; chebi:28938), H4N, charge 1, SMILES [H][N+]([H])([H])[H]

The same reaction in each source database:
- Rhea 66604: a 2'-deoxycytidine in double-stranded DNA + H2O + H(+) = a 2'-deoxyuridine in double-stranded DNA + NH4(+)
